MNXR195924: R06496

Reaction: dTDP-L-oleandrose (MNXM1082) + Avermectin B1b aglycone (MNXM5627) = Avermectin B1b monosaccharide (MNXM1370815) + dTDP (MNXM152) + 3 H(+) (MNXM1)
Mass and charge balanced.
Compounds:
- dTDP-L-oleandrose (MNXM1082; chebi:29732), C17H28N2O14P2, charge 0, SMILES CO[C@H]1C[C@@H](OP(=O)(O)OP(=O)(O)OC[C@H]2O[C@@H](N3C=C(C)C(=O)NC3=O)C[C@@H]2O)O[C@@H](C)[C@@H]1O
- Avermectin B1b aglycone (MNXM5627; chebi:29538), C33H46O8, charge 0, SMILES CC1=C[C@H]2C(=O)O[C@H]3C[C@@H](C/C=C(\C)[C@@H](O)[C@@H](C)/C=C/C=C4\CO[C@H]([C@@H]1O)[C@@]42O)O[C@@]1(C=C[C@H](C)[C@@H](C(C)C)O1)C3
- Avermectin B1b monosaccharide (MNXM1370815; seedM:cpd08762), C40H58O11, charge 0, SMILES CO[C@H]1C[C@H](O[C@@H]2/C(C)=C/C[C@@H]3C[C@@H](C[C@]4(C=C[C@H](C)[C@@H](C(C)C)O4)O3)OC(=O)[C@@H]3C=C(C)[C@@H](O)[C@H]4OC/C(=C/C=C/[C@@H]2C)[C@]43O)O[C@@H](C)[C@@H]1O
- dTDP (MNXM152; chebi:58369), C10H13N2O11P2, charge -3, SMILES CC1=CN([C@H]2C[C@H](O)[C@@H](COP(=O)([O-])OP(=O)([O-])[O-])O2)C(=O)NC1=O
- H(+) (MNXM1; mnx:PROTON), H, charge 1, SMILES [H+]
EC numbers: 2.4.1.-

The same reaction in each source database:
- ModelSEED rxn04357 (R06496): dTDP-L-oleandrose + Avermectin B1b aglycone = dTDP + Avermectin B1b monosaccharide
